# ANKIB1
Type: protein
Organism: Homo sapiens
Identifier: Q9P2G1
Protein name: Ankyrin repeat and IBR domain-containing protein 1

Curated causal relations that act on it:
1. Ub:E2 (complex: E2 conjugating enzyme, Ubiquitin) up-regulates the activity of ANKIB1 by ubiquitination.
  Evidence (PMID 34199813; Homo sapiens): The ubiquitination process is mediated sequentially by three classes of enzymes consisting of a Ub-activating enzyme E1, a Ub-conjugating enzyme E2, and a Ub ligase E3. Ub is first activated by E1 in an adenosine 5′-triphosphate (ATP)-dependent manner t